MNXR131514: Xaa-Pro dipeptidase

Reaction: L-proline (MNXM114) + alanine (MNXM733981) = Alanyl-Proline (MNXM1371033) + H2O (WATER)
Mass and charge balanced.
Compounds:
- L-proline (MNXM114; chebi:60039), C5H9NO2, charge 0, SMILES O=C([O-])[C@@H]1CCC[NH2+]1
- alanine (MNXM733981; chebi:16449), C3H7NO2, charge 0, SMILES CC(N)C(=O)O
- Alanyl-Proline (MNXM1371033; chebi:173889), C8H14N2O3, charge 0, SMILES CC(N)C(=O)N1CCCC1C(=O)O
- H2O (WATER; mnx:WATER), H2O, charge 0, SMILES [H]O[H]
EC numbers: 3.4.13.9 (Xaa-Pro dipeptidase)

The same reaction in each source database:
- SABIO-RK 12811: H2O + Ala-Pro = Alanine + Proline
